Compound: 5'-Phosphomononucleotide
KEGG compound C00171
Also called: 5'-Nucleotide

Properties:
  Formula: C5H10O7PR

Cross-references:
  PubChem: 3471
